Organism: Bacillus subtilis 168
Source: SubtiWiki

Genes in order:
1. brxA (BSU_21860): bacilliredoxin
2. ypiP (BSU_21850): unknown

Operon: brxA to ypiP operon
